One subsystem of Curated model of A. baumannii ATCC 19606 (BioModels MODEL2406250008), a genome-scale metabolic model of Acinetobacter baumannii ATCC 19606 = CIP 70.34 = JCM 6841: 2 reactions and 2 genes.

reaction | equation | compartment | EC | gene rule | PMID
2-Oxoadipate:lipoamde 2-oxidoreductase(decarboxylating and acceptor-succinylating) | 2-Oxoadipate + Enzyme N6-(lipoyl)lysine => [Dihydrolipoyllysine-residue succinyltransferase] S-glutaryldihydrolipoyllysine + CO2 | cytoplasm | 1.2.4.2 | PROKKA_01885 | -
Glutaryl-CoA:dihydrolipoamide S-succinyltransferase | Glutaryl-CoA + Enzyme N6-(dihydrolipoyl)lysine <=> CoA + [Dihydrolipoyllysine-residue succinyltransferase] S-glutaryldihydrolipoyllysine | cytoplasm | 2.3.1.61 | PROKKA_01886 | -

Subsystem: Lysine degradation; rn01100 Metabolic pathways